MNXR130426: unspecific monooxygenase

Reaction: Hydroxylated 15-methyl-palmitic acid (MNXM167958) + NADP(+) (MNXM5) + H2O (WATER) = 15-methylhexadecanoate (MNXM33453) + O2 (MNXM735438) + NADPH (MNXM738702)
Not balanced or not checked.
Compounds:
- Hydroxylated 15-methyl-palmitic acid (MNXM167958; sabiorkM:26419)
- NADP(+) (MNXM5; chebi:58349), C21H25N7O17P3, charge -3, SMILES NC(=O)C1=CC=C[N+]([C@@H]2O[C@H](COP(=O)([O-])OP(=O)([O-])OC[C@H]3O[C@@H](N4C=NC5=C4N=CN=C5N)[C@H](OP(=O)([O-])[O-])[C@@H]3O)[C@@H](O)[C@H]2O)=C1
- H2O (WATER; mnx:WATER), H2O, charge 0, SMILES [H]O[H]
- 15-methylhexadecanoate (MNXM33453; chebi:70838), C17H33O2, charge -1, SMILES CC(C)CCCCCCCCCCCCCC(=O)[O-]
- O2 (MNXM735438; chebi:15379), O2, charge 0, SMILES O=O
- NADPH (MNXM738702; chebi:57783), C21H26N7O17P3, charge -4, SMILES NC(=O)C1=CN([C@@H]2O[C@H](COP(=O)([O-])OP(=O)([O-])OC[C@H]3O[C@@H](N4C=NC5=C4N=CN=C5N)[C@H](OP(=O)([O-])[O-])[C@@H]3O)[C@@H](O)[C@H]2O)C=CC1
EC numbers: 1.14.14.1 (unspecific monooxygenase)

The same reaction in each source database:
- SABIO-RK 11339: H+ + NADPH + O2 + 15-Methyl-palmitic acid = H2O + NADP+ + Hydroxylated 15-methyl-palmitic acid
